Multidrug efflux outer membrane protein OprN precursor (oprN, PA2495)

Organism: Pseudomonas aeruginosa PAO1
Location: Outer Membrane
General function: transport, response to antibiotic
Specific function: transporter activity, drug transmembrane transporter activity

Gene Ontology
Component: membrane
Function: transporter activity; drug transmembrane transporter activity
Process: transport; response to antibiotic